CellML model, repository ModelEngineering/ExplorerSB: An Integrative Analysis of Cell Cycle Control in Budding Yeast

Publication: PMID 15169868

This CellML version of the model has been checked in COR and PCEnv and the model runs to replicate the results in the original published paper.
ValidateCellML verifies this model as valid CellML with full unit consistency.
The mitotic cell cycle can be defined as the sequence of events by which a somatic cell replicates all its components, and then divides them equally between two daughter cells. The end product is two genetically identical daughter cells. Cell division is an essential component of the biological processes of growth, reproduction and development. As might be expected for such an important process, the distinct phases and events of the cell cycle are carefully regulated by specific proteins.
The cell cycle regulatory system is most fully understood for budding yeast, Saccharomyces cerevisiae. A hypothetical molecular mechanism, potentially underlying cell cycle control in this organism, is outlined in below. However, these networks of interacting proteins are so complex that the functional integration of the network cannot be understood by intuition alone. Mathematical models, which describe molecular interactions and reactions with biochemical rate equations, provide an integrative framework with which the complexities of molecular regulatory networks can be studied. In the Chen et al. 2004 publication described here, the authors develop a mathematical model to analyse cell cycle control in budding yeast. Model simulations reveal that the data generated by the model are in accord with the physiological properties of many genetic strains of budding yeast. The mathematical model is also useful in that it can be used to interpret existing experimental data and help to design new experiments.
The model has been described here in CellML (the raw CellML description of the Chen et al. 2004 model can be downloaded in various formats as described in ).
The complete original paper reference is cited below:
Integrative analysis of cell cycle control in budding yeast, Katherine C. Chen, Laurence Calzone, Attila Csikasz-Nagy, Frederick R. Cross, Bela Novak, and John J. Tyson, 2004, Molecular Biology of the Cell . PubMed ID: 15169868

Component mass
  values: mass = 1.206
  d(mass)/dtime = mass * kg
Component Cln2
  values: Cln2 = 0.0652
  d(Cln2)/dtime = (ks_n2_ + ks_n2__ * SBF) * mass - kd_n2 * Cln2
Component Clb5
  values: Clb5 = 0.0518
  d(Clb5)/dtime = (ks_b5_ + ks_b5__ * MBF) * mass + kd3_c1 * C5P + kdi_b5 * C5 + kd3_f6 * F5P + kdi_f5 * F5 - (Vd_b5 + kas_b5 * Sic1 + kas_f5 * Cdc6) * Clb5
Component Clb2
  values: Clb2 = 0.1469
  d(Clb2)/dtime = (ks_b2_ + ks_b2__ * Mcm1) * mass + kd3_c1 * C2P + kdi_b2 * C2 + kd3_f6 * F2P + kdi_f2 * F2 - (Vd_b2 + kas_b2 * Sic1 + kas_f2 * Cdc6) * Clb2
Component Sic1
  values: Sic1 = 0.0229
  d(Sic1)/dtime = ks_c1_ + ks_c1__ * Swi5 + (Vd_b2 + kdi_b2) * C2 + (Vd_b5 + kdi_b5) * C5 + kpp_c1 * Cdc14 * Sic1P - (kas_b2 * Clb2 + kas_b5 * Clb5 + Vkp_c1) * Sic1
Component Sic1P
  values: Sic1P = 0.0064
  d(Sic1P)/dtime = Vkp_c1 * Sic1 - (kpp_c1 * Cdc14 + kd3_c1) * Sic1P + Vd_b2 * C2P + Vd_b5 * C5P
Component C2
  values: C2 = 0.2384
  d(C2)/dtime = kas_b2 * Clb2 * Sic1 + kpp_c1 * Cdc14 * C2P - (kdi_b2 + Vd_b2 + Vkp_c1) * C2
Component C5
  values: C5 = 0.0701
  d(C5)/dtime = kas_b5 * Clb5 * Sic1 + kpp_c1 * Cdc14 * C5P - (kdi_b5 + Vd_b5 + Vkp_c1) * C5
Component C2P
  values: C2P = 0.024
  d(C2P)/dtime = Vkp_c1 * C2 - (kpp_c1 * Cdc14 + kd3_c1 + Vd_b2) * C2P
Component C5P
  values: C5P = 0.0069
  d(C5P)/dtime = Vkp_c1 * C5 - (kpp_c1 * Cdc14 + kd3_c1 + Vd_b5) * C5P
Component Cdc6
  values: Cdc6 = 0.1076
  d(Cdc6)/dtime = ks_f6_ + ks_f6__ * Swi5 + ks_f6___ * SBF + (Vd_b2 + kdi_f2) * F2 + (Vd_b5 + kdi_f5) * F5 + kpp_f6 * Cdc14 * Cdc6P - (kas_f2 * Clb2 + kas_f5 * Clb5 + Vkp_f6) * Cdc6
Component Cdc6P
  values: Cdc6P = 0.0155
  d(Cdc6P)/dtime = Vkp_f6 * Cdc6 - (kpp_f6 * Cdc14 + kd3_f6) * Cdc6P + Vd_b2 * F2P + Vd_b5 * F5P
Component F2
  values: F2 = 0.2361
  d(F2)/dtime = kas_f2 * Clb2 * Cdc6 + kpp_f6 * Cdc14 * F2P - (kdi_f2 + Vd_b2 + Vkp_f6) * F2
Component Pds1
  values: Pds1 = 0.0256
  d(Pds1)/dtime = ks_pds_ + ks1_pds__ * SBF + ks2_pds__ * Mcm1 + kdi_esp * PE - (Vd_pds + kas_esp * Esp1) * Pds1
Component Esp1
  values: Esp1 = 0.3013
  d(Esp1)/dtime = (-kas_esp) * Pds1 * Esp1 + (kdi_esp + Vd_pds) * PE
Component ORI
  values: ORI = 0.0009
  d(ORI)/dtime = ks_ori * (epsilon_ori_b5 * Clb5 + epsilon_ori_b2 * Clb2) - kd_ori * ORI
Component BUD
  values: BUD = 0.0085
  d(BUD)/dtime = ks_bud * (epsilon_bud_n2 * Cln2 + epsilon_bud_n3 * Cln3 + epsilon_bud_b5 * Clb5) - kd_bud * BUD
Component SPN
  values: SPN = 0.0305
  d(SPN)/dtime = ks_spn * Clb2 / (Jspn + Clb2) - kd_spn * SPN
Component G_sbf
  G_sbf = 2 * Ji_sbf * Va_sbf / (Vi_sbf + Ja_sbf * Vi_sbf + Ji_sbf * Va_sbf + sqrt((Vi_sbf + Ja_sbf * Vi_sbf + Ji_sbf * Va_sbf - Va_sbf)^2 - 4 * (Vi_sbf - Va_sbf) * Ji_sbf * Va_sbf) - Va_sbf)
Component G_mcm
  G_mcm = 2 * Ji_mcm * ka_mcm * Clb2 / (ki_mcm + Ja_mcm * ki_mcm + Ji_mcm * ka_mcm * Clb2 + sqrt((ki_mcm + Ja_mcm * ki_mcm + Ji_mcm * ka_mcm * Clb2 - ka_mcm * Clb2)^2 - 4 * (ki_mcm - ka_mcm * Clb2) * Ji_mcm * ka_mcm * Clb2) - ka_mcm * Clb2)
Component SBF_MBF
  SBF = MBF
  MBF = G_sbf
Component Mcm1
  Mcm1 = G_mcm
Component Cln3
  Cln3 = C0 * Dn3 * mass / (Jn3 + Dn3 * mass)
Component Bck2
  Bck2 = B0 * mass
Component Clb5_T
  Clb5_T = Clb5 + C5 + C5P + F5 + F5P
Component Clb2_T
  Clb2_T = Clb2 + C2 + C2P + F2 + F2P
Component Sic1_T
  Sic1_T = Sic1 + Sic1P + C2 + C2P + C5 + C5P
Component F5
  values: F5 = 7.2e-05
  d(F5)/dtime = kas_f5 * Clb5 * Cdc6 + kpp_f6 * Cdc14 * F5P - (kdi_f5 + Vd_b5 + Vkp_f6) * F5
Component F2P
  values: F2P = 0.0274
  d(F2P)/dtime = Vkp_f6 * F2 - (kpp_f6 * Cdc14 + kd3_f6 + Vd_b2) * F2P
Component F5P
  values: F5P = 7.9e-06
  d(F5P)/dtime = Vkp_f6 * F5 - (kpp_f6 * Cdc14 + kd3_f6 + Vd_b5) * F5P
Component Swi5_T
  values: Swi5_T = 0.9765
  d(Swi5_T)/dtime = ks_swi_ + ks_swi__ * Mcm1 - kd_swi * Swi5_T
Component Swi5
  values: Swi5 = 0.9562
  d(Swi5)/dtime = ks_swi_ + ks_swi__ * Mcm1 + ka_swi * Cdc14 * (Swi5_T - Swi5) - (kd_swi + ki_swi * Clb2) * Swi5
Component APC_P
  values: APC_P = 0.1015
  d(APC_P)/dtime = ka_apc * Clb2 * (1 - APC_P) / (Ja_apc + 1 - APC_P) - ki_apc * APC_P / (Ji_apc + APC_P)
Component Cdc20_T
  values: Cdc20_T = 1.9163
  d(Cdc20_T)/dtime = ks_20_ + ks_20__ * Mcm1 - kd_20 * Cdc20_T
Component Cdc20_A
  values: Cdc20_A = 0.4443
  d(Cdc20_A)/dtime = (ka_20_ + ka_20__ * APC_P) * (Cdc20_T - Cdc20_A) - (kmad2 + kd_20) * Cdc20_A
Component Cdh1_T
  values: Cdh1_T = 1
  d(Cdh1_T)/dtime = ks_cdh - kd_cdh * Cdh1_T
Component Cdh1
  values: Cdh1 = 0.9305
  d(Cdh1)/dtime = ks_cdh + Va_cdh * (Cdh1_T - Cdh1) / (Ja_cdh + Cdh1_T - Cdh1) - (kd_cdh * Cdh1 + Vi_cdh * Cdh1 / (Ji_cdh + Cdh1))
Component Tem1
  values: Tem1 = 0.9039
  d(Tem1)/dtime = klte1 * (Tem1_T - Tem1) / (Ja_tem + Tem1_T - Tem1) - kbub2 * Tem1 / (Ji_tem + Tem1)
Component Cdc15
  values: Cdc15 = 0.6565
  d(Cdc15)/dtime = (ka_15_ * (Tem1_T - Tem1) + ka_15__ * Tem1 + ka_15___ * Cdc14) * (Cdc15_T - Cdc15) - ki_15 * Cdc15
Component Cdc14_T
  values: Cdc14_T = 2
  d(Cdc14_T)/dtime = ks_14 - kd_14 * Cdc14_T
Component Cdc14
  values: Cdc14 = 0.4683
  d(Cdc14)/dtime = ks_14 + kd_net * (RENT + RENTP) + kdi_rent * RENT + kdi_rentp * RENTP - (kd_14 * Cdc14 + (kas_rent * Net1 + kas_rentp * Net1P) * Cdc14)
Component Net1_T
  values: Net1_T = 2.8
  d(Net1_T)/dtime = ks_net - kd_net * Net1_T
Component Cdc6_T
  Cdc6_T = Cdc6 + Cdc6P + F2 + F2P + F5 + F5P
Component CKI_T
  CKI_T = Sic1_T + Cdc6_T
Component RENTP
  RENTP = Cdc14_T - (RENT + Cdc14)
Component Net1P
  Net1P = Net1_T + Cdc14 - (Net1 + Cdc14_T)
Component PE
  PE = Esp1_T - Esp1
Component Vd_b5
  Vd_b5 = kd_b5_ + kd_b5__ * Cdc20_A
Component Vd_b2
  Vd_b2 = kd_b2_ + kd_b2__ * Cdh1 + kd_b2p * Cdc20_A
Component Va_sbf
  Va_sbf = ka_sbf * (epsilon_sbf_n2 * Cln2 + epsilon_sbf_n3 * (Cln3 + Bck2) + epsilon_sbf_b5 * Clb5)
Component Vi_sbf
  Vi_sbf = ki_sbf_ + ki_sbf__ * Clb2
Component Vkp_c1
  Vkp_c1 = kd1_c1 + kd2_c1 * (epsilon_c1_n3 * Cln3 + epsilon_c1_k2 * Bck2 + epsilon_c1_n2 * Cln2 + epsilon_c1_b5 * Clb5 + epsilon_c1_b2 * Clb2) / (Jd2_c1 + Sic1_T)
Component Vkp_f6
  Vkp_f6 = kd1_f6 + kd2_f6 * (epsilon_f6_n3 * Cln3 + epsilon_f6_k2 * Bck2 + epsilon_f6_n2 * Cln2 + epsilon_f6_b5 * Clb5 + epsilon_f6_b2 * Clb2) / (Jd2_f6 + Cdc6_T)
Component Va_cdh
  Va_cdh = ka_cdh_ + ka_cdh__ * Cdc14
Component Vi_cdh
  Vi_cdh = ki_cdh_ + ki_cdh__ * (epsilon_cdh_n3 * Cln3 + epsilon_cdh_n2 * Cln2 + epsilon_cdh_b5 * Clb5 + epsilon_cdh_b2 * Clb2)
Component Vpp_net
  Vpp_net = kpp_net_ + kpp_net__ * PPX
Component Vkp_net
  Vkp_net = (kkp_net_ + kkp_net__ * Cdc15) * mass
Component Net1
  values: Net1 = 0.0186
  d(Net1)/dtime = ks_net + kd_14 * RENT + kdi_rent * RENT + Vpp_net * Net1P - (kd_net * Net1 + kas_rent * Cdc14 * Net1 + Vkp_net * Net1)
Component RENT
  values: RENT = 1.0495
  d(RENT)/dtime = kas_rent * Cdc14 * Net1 + Vpp_net * RENTP - ((kd_14 + kd_net) * RENT + kdi_rent * RENT + Vkp_net * RENT)
Component PPX
  values: PPX = 0.1232
  d(PPX)/dtime = ks_ppx - Vd_ppx * PPX
Component Vd_ppx
  Vd_ppx = kd_ppx_ + kd_ppx__ * (J20_ppx + Cdc20_A) * Jpds / (Jpds + Pds1)
Component Vd_pds
  Vd_pds = kd1_pds_ + kd2_pds__ * Cdc20_A + kd3_pds__ * Cdh1
Component model_parameters
  values: kg = 0.007702 first order rate constant, ks_n2_ = 0 first order rate constant, ks_n2__ = 0.15 first order rate constant, kd_n2 = 0.12 first order rate constant, ks_b5_ = 0.0008 first order rate constant, ks_b5__ = 0.005 first order rate constant, kd_b5_ = 0.01 first order rate constant, kd_b5__ = 0.16 first order rate constant, ks_b2_ = 0.001 first order rate constant, ks_b2__ = 0.04 first order rate constant, kd_b2_ = 0.003 first order rate constant, kd_b2__ = 0.4 first order rate constant, kd_b2p = 0.15 first order rate constant, ks_c1_ = 0.012 first order rate constant, ks_c1__ = 0.12 first order rate constant, kd1_c1 = 0.01 first order rate constant, kd2_c1 = 1 first order rate constant, kd3_c1 = 1 first order rate constant, kpp_c1 = 4 first order rate constant, ks_f6_ = 0.024 first order rate constant, ks_f6__ = 0.12 first order rate constant, ks_f6___ = 0.004 first order rate constant, kd1_f6 = 0.01 first order rate constant, kd2_f6 = 1 first order rate constant, kd3_f6 = 1 first order rate constant, kpp_f6 = 4 first order rate constant, kas_b5 = 50 first order rate constant, kdi_b5 = 0.06 first order rate constant, kas_f5 = 0.01 first order rate constant, kdi_f5 = 0.01 first order rate constant, kas_b2 = 50 first order rate constant, kdi_b2 = 0.05 first order rate constant, kas_f2 = 15 first order rate constant, kdi_f2 = 0.5 first order rate constant, ks_swi_ = 0.005 first order rate constant, ks_swi__ = 0.08 first order rate constant, kd_swi = 0.08 first order rate constant, ka_swi = 2 first order rate constant, ki_swi = 0.05 first order rate constant, ka_apc = 0.1 first order rate constant, ki_apc = 0.15 first order rate constant, ks_20_ = 0.006 first order rate constant, ks_20__ = 0.6 first order rate constant, kd_20 = 0.3 first order rate constant, ka_20_ = 0.05 first order rate constant, ka_20__ = 0.2 first order rate constant, ks_cdh = 0.01 first order rate constant, kd_cdh = 0.01 first order rate constant, ka_cdh_ = 0.01 first order rate constant, ka_cdh__ = 0.8 first order rate constant, ki_cdh_ = 0.001 first order rate constant, ki_cdh__ = 0.08 first order rate constant, ks_14 = 0.2 first order rate constant, kd_14 = 0.1 first order rate constant, ks_net = 0.084 first order rate constant, kd_net = 0.03 first order rate constant, ka_15_ = 0.002 first order rate constant, ka_15__ = 1 first order rate constant, ka_15___ = 0.001 first order rate constant, ki_15 = 0.5 first order rate constant, kpp_net_ = 0.05 first order rate constant, kpp_net__ = 3 first order rate constant, kkp_net_ = 0.01 first order rate constant, kkp_net__ = 0.6 first order rate constant, kas_rent = 200 first order rate constant, kas_rentp = 1 first order rate constant, kdi_rent = 1 first order rate constant, kdi_rentp = 2 first order rate constant, ks_ppx = 0.1 first order rate constant, kd_ppx_ = 0.17 first order rate constant, kd_ppx__ = 2 first order rate constant, ks_pds_ = 0 first order rate constant, ks1_pds__ = 0.03 first order rate constant, ks2_pds__ = 0.055 first order rate constant, kd1_pds_ = 0.01 first order rate constant, kd2_pds__ = 0.2 first order rate constant, kd3_pds__ = 0.04 first order rate constant, kas_esp = 50 first order rate constant, kdi_esp = 0.5 first order rate constant, ks_ori = 2 first order rate constant, kd_ori = 0.06 first order rate constant, ks_bud = 0.2 first order rate constant, kd_bud = 0.06 first order rate constant, ks_spn = 0.1 first order rate constant, kd_spn = 0.06 first order rate constant, ka_sbf = 0.38 first order rate constant, ki_sbf_ = 0.6 first order rate constant, ki_sbf__ = 8 first order rate constant, ka_mcm = 1 first order rate constant, ki_mcm = 0.15 first order rate constant, epsilon_sbf_n2 = 2, epsilon_sbf_n3 = 10, epsilon_sbf_b5 = 2, epsilon_c1_n3 = 0.3, epsilon_c1_n2 = 0.06, epsilon_c1_k2 = 0.03, epsilon_c1_b5 = 0.1, epsilon_c1_b2 = 0.45, epsilon_f6_n3 = 0.3, epsilon_f6_n2 = 0.06, epsilon_f6_k2 = 0.03, epsilon_f6_b5 = 0.1, epsilon_f6_b2 = 0.55, epsilon_cdh_n2 = 0.4, epsilon_cdh_n3 = 0.25, epsilon_cdh_b5 = 8, epsilon_cdh_b2 = 1.2, epsilon_ori_b5 = 0.9, epsilon_ori_b2 = 0.45, epsilon_bud_n3 = 0.05, epsilon_bud_n2 = 0.25, epsilon_bud_b5 = 1, C0 = 0.4, Dn3 = 1, B0 = 0.054, Tem1_T = 1, Cdc15_T = 1, Esp1_T = 1, Jd2_c1 = 0.05, Jd2_f6 = 0.05, Ja_apc = 0.1, Ji_apc = 0.1, Ja_cdh = 0.03, Ji_cdh = 0.03, Ja_tem = 0.1, Ji_tem = 0.1, Ja_sbf = 0.01, Ji_sbf = 0.01, Ja_mcm = 0.1, Ji_mcm = 0.1, Jspn = 0.14, Jn3 = 6, J20_ppx = 0.15, Jpds = 0.04, Kez = 0.3, Kez2 = 0.2
  kmad2 = {8 if ORI > 1 and SPN < 1; otherwise 0.01}
  kbub2 = {1 if ORI > 1 and SPN < 1; otherwise 0.2}
  klte1 = {1 if SPN > 1 and Clb2 > Kez; otherwise 0.1}